ZFP91: innate immunity interactions
Curated in InnateDB. Organism: Homo sapiens.

RNF2 interacts with ZFP91 (physical association). anti bait coimmunoprecipitation, epithelial cell, prostate gland, PMID 24457600; affinity chromatography technology, PMID 24457600
ZFP91 interacts with IL6R (physical association). coimmunoprecipitation, PMID 12643274